CellML model, repository ModelEngineering/ExplorerSB: Synergism of coupled subsarcolemmal Ca2+ clocks and sarcolemmal voltage clocks confers robust and flexible pacemaker function in a novel pacemaker cell model

Publication: PMID 19136600

This CellML model has been tested in OpenCell and COR and the units are balanced. The model runs to recreate the published results. This particular variant of the model uses the initial conditions from the paper (and is not intended to be a steady state model).
ABSTRACT: Recent experimental studies have demonstrated that sinoatrial node cells (SANC) generate spontaneous, rhythmic, local subsarcolemmal Ca(2+) releases (Ca(2+) clock), which occur during late diastolic depolarization (DD) and interact with the classic sarcolemmal voltage oscillator (membrane clock) by activating Na(+)-Ca(2+) exchanger current (I(NCX)). This and other interactions between clocks, however, are not captured by existing essentially membrane-delimited cardiac pacemaker cell numerical models. Using wide-scale parametric analysis of classic formulations of membrane clock and Ca(2+) cycling, we have constructed and initially explored a prototype rabbit SANC model featuring both clocks. Our coupled oscillator system exhibits greater robustness and flexibility than membrane clock operating alone. Rhythmic spontaneous Ca(2+) releases of sarcoplasmic reticulum (SR)-based Ca(2+) clock ignite rhythmic action potentials via late DD I(NCX) over much broader ranges of membrane clock parameters [e.g., L-type Ca(2+) current (I(CaL)) and/or hyperpolarization-activated ("funny") current (I(f)) conductances]. The system Ca(2+) clock includes SR and sarcolemmal Ca(2+) fluxes, which optimize cell Ca(2+) balance to increase amplitudes of both SR Ca(2+) release and late DD I(NCX) as SR Ca(2+) pumping rate increases, resulting in a broad pacemaker rate modulation (1.8-4.6 Hz). In contrast, the rate modulation range via membrane clock parameters is substantially smaller when Ca(2+) clock is unchanged or lacking. When Ca(2+) clock is disabled, the system parametric space for fail-safe SANC operation considerably shrinks: without rhythmic late DD I(NCX) ignition signals membrane clock substantially slows, becomes dysrhythmic, or halts. In conclusion, the Ca(2+) clock is a new critical dimension in SANC function. A synergism of the coupled function of Ca(2+) and membrane clocks confers fail-safe SANC operation at greatly varying rates.
The original paper reference is cited below:
Synergism of coupled subsarcolemmal Ca2+ clocks and sarcolemmal voltage clocks confers robust and flexible pacemaker function in a novel pacemaker cell model, Victor A. Maltsev and Edward G. Lakatta, 2009, American Journal of Physiology, 286, H594-H615. PubMed ID: 19136600

Component Vm
  values: Vm = -65 millivolt
  d(Vm)/dtime = (-(i_CaL + i_CaT + i_f + i_st + i_Kr + i_Ks + i_to + i_sus + i_NaK + i_NaCa + i_b_Ca + i_b_Na)) / Cm
Component electric_potentials
  E_Na = R * T / F * ln(Nao / Nai)
  E_K = R * T / F * ln(Ko / Ki)
  E_Ks = R * T / F * ln((Ko + 0.12 * Nao) / (Ki + 0.12 * Nai))
Component i_CaL
  values: E_CaL = 45 millivolt, g_CaL = 0.464 nanoS per picoF
  i_CaL = Cm * g_CaL * (Vm - E_CaL) * dL * fL * fCa
Component i_CaL_dL_gate
  values: dL = 0
  dL_infinity = 1 / (1 + exp((-(Vm + 13.5)) / 6))
  tau_dL = 1 / (alpha_dL + beta_dL)
  alpha_dL = (-0.02839) * (adVm + 35) / (exp((-(adVm + 35)) / 2.5) - 1) - 0.0849 * adVm / (exp((-adVm) / 4.8) - 1)
  adVm = {-35 if Vm = -35; 1e-05 if Vm = 0; otherwise Vm}
  beta_dL = 0.01143 * (bdVm - 5) / (exp((bdVm - 5) / 2.5) - 1)
  bdVm = {5.00001 if Vm = 5; otherwise Vm}
  d(dL)/dtime = (dL_infinity - dL) / tau_dL
Component i_CaL_fL_gate
  values: fL = 1
  fL_infinity = 1 / (1 + exp((Vm + 35) / 7.3))
  tau_fL = 44.3 + 257.1 * exp(-((Vm + 32.5) / 13.9)^2)
  d(fL)/dtime = (fL_infinity - fL) / tau_fL
Component i_CaL_fCa_gate
  values: fCa = 1, alpha_fCa = 0.021 per millisecond, Km_fCa = 0.00035 millimolar
  fCa_infinity = Km_fCa / (Km_fCa + Ca_sub)
  tau_fCa = fCa_infinity / alpha_fCa
  d(fCa)/dtime = (fCa_infinity - fCa) / tau_fCa
Component i_CaT
  values: g_CaT = 0.1832 nanoS per picoF, E_CaT = 45 millivolt
  i_CaT = Cm * g_CaT * (Vm - E_CaT) * dT * fT
Component i_CaT_dT_gate
  values: dT = 0
  dT_infinity = 1 / (1 + exp((-(Vm + 26.3)) / 6))
  tau_dT = 1 / (1.068 * exp((Vm + 26.3) / 30) + 1.068 * exp((-(Vm + 26.3)) / 30))
  d(dT)/dtime = (dT_infinity - dT) / tau_dT
Component i_CaT_fT_gate
  values: fT = 1
  fT_infinity = 1 / (1 + exp((Vm + 61.7) / 5.6))
  tau_fT = 1 / (0.0153 * exp((-(Vm + 61.7)) / 83.3) + 0.015 * exp((Vm + 61.7) / 15.38))
  d(fT)/dtime = (fT_infinity - fT) / tau_fT
Component i_Kr
  values: g_Kr = 0.0811397 nanoS per picoF
  i_Kr = Cm * g_Kr * (Vm - E_K) * (0.6 * paF + 0.4 * paS) * pi_
Component i_Kr_pa_gate
  values: paS = 0, paF = 0
  pa_infinity = 1 / (1 + exp((-(Vm + 23.2)) / 10.6))
  tau_paS = 0.846554 / (0.0042 * exp(Vm / 17) + 0.00015 * exp((-Vm) / 21.6))
  tau_paF = 0.846554 / (0.0372 * exp(Vm / 15.9) + 0.00096 * exp((-Vm) / 22.5))
  d(paS)/dtime = (pa_infinity - paS) / tau_paS
  d(paF)/dtime = (pa_infinity - paF) / tau_paF
Component i_Kr_pi_gate
  values: pi_ = 1
  pi_infinity = 1 / (1 + exp((Vm + 28.6) / 17.1))
  tau_pi = 1 / (0.1 * exp((-Vm) / 54.645) + 0.656 * exp(Vm / 106.157))
  d(pi_)/dtime = (pi_infinity - pi_) / tau_pi
Component i_Ks
  values: g_Ks = 0.0259 nanoS per picoF
  i_Ks = Cm * g_Ks * (Vm - E_Ks) * n^2
Component i_Ks_n_gate
  values: n = 0
  n_infinity = alpha_n / (alpha_n + beta_n)
  tau_n = 1 / (alpha_n + beta_n)
  alpha_n = 0.014 / (1 + exp((-(Vm - 40)) / 9))
  beta_n = 0.001 * exp((-Vm) / 45)
  d(n)/dtime = (n_infinity - n) / tau_n
Component AP_sensitive_currents
  values: g_to = 0.252 nanoS per picoF, g_sus = 0.02 nanoS per picoF
  i_to = Cm * g_to * (Vm - E_K) * q * r
  i_sus = Cm * g_sus * (Vm - E_K) * r
Component AP_sensitive_currents_q_gate
  values: q = 1
  q_infinity = 1 / (1 + exp((Vm + 49) / 13))
  tau_q = 6.06 + 39.102 / (0.57 * exp((-0.08) * (Vm + 44)) + 0.065 * exp(0.1 * (Vm + 45.93)))
  d(q)/dtime = (q_infinity - q) / tau_q
Component AP_sensitive_currents_r_gate
  values: r = 0
  r_infinity = 1 / (1 + exp((-(Vm - 19.3)) / 15))
  tau_r = 2.75352 + 14.4052 / (1.037 * exp(0.09 * (Vm + 30.61)) + 0.369 * exp((-0.12) * (Vm + 23.84)))
  d(r)/dtime = (r_infinity - r) / tau_r
Component i_f
  values: g_if = 0.15 nanoS per picoF
  i_f_Na = Cm * 0.3833 * g_if * (Vm - E_Na) * y^2
  i_f_K = Cm * 0.6167 * g_if * (Vm - E_K) * y^2
  i_f = i_f_Na + i_f_K
Component i_f_y_gate
  values: y = 1, VIf_half = -64 millivolt
  y_infinity = 1 / (1 + exp((Vm - VIf_half) / 13.5))
  tau_y = 0.716653 / (exp((-(Vm + 386.9)) / 45.302) + exp((Vm - 73.08) / 19.231))
  d(y)/dtime = (y_infinity - y) / tau_y
Component i_st
  values: g_st = 0.003 nanoS per picoF, E_st = 37.4 millivolt
  i_st = Cm * g_st * (Vm - E_st) * qa * qi
Component i_st_qa_gate
  values: qa = 0
  qa_infinity = 1 / (1 + exp((-(Vm + 57)) / 5))
  tau_qa = 1 / (alpha_qa + beta_qa)
  alpha_qa = 1 / (0.15 * exp((-Vm) / 11) + 0.2 * exp((-Vm) / 700))
  beta_qa = 1 / (16 * exp(Vm / 8) + 15 * exp(Vm / 50))
  d(qa)/dtime = (qa_infinity - qa) / tau_qa
Component i_st_qi_gate
  values: qi = 1
  qi_infinity = alpha_qi / (alpha_qi + beta_qi)
  tau_qi = 6.65 / (alpha_qi + beta_qi)
  alpha_qi = 1 / (3100 * exp(Vm / 13) + 700 * exp(Vm / 70))
  beta_qi = 1 / (95 * exp((-Vm) / 10) + 50 * exp((-Vm) / 700)) + 0.000229 / (1 + exp((-Vm) / 5))
  d(qi)/dtime = (qi_infinity - qi) / tau_qi
Component i_b_Na
  values: g_b_Na = 0.00486 nanoS per picoF
  i_b_Na = Cm * g_b_Na * (Vm - E_Na)
Component i_NaK
  values: Km_Kp = 1.4 millimolar, Km_Nap = 14 millimolar, i_NaK_max = 2.88 picoA per picoF
  i_NaK = Cm * i_NaK_max / ((1 + (Km_Kp / Ko)^1.2) * (1 + (Km_Nap / Nai)^1.3) * (1 + exp((-(Vm - E_Na + 120)) / 30)))
Component i_b_Ca
  values: g_b_Ca = 0.0006 nanoS per picoF
  i_b_Ca = Cm * g_b_Ca * (Vm - E_CaL)
Component i_NaCa
  values: kNaCa = 187.5 picoA per picoF, Qci = 0.1369, Qn = 0.4315, Qco = 0, K3ni = 26.44 millimolar, Kci = 0.0207 millimolar, K1ni = 395.3 millimolar, K2ni = 2.289 millimolar, Kcni = 26.44 millimolar, K3no = 4.663 millimolar, K1no = 1628 millimolar, K2no = 561.4 millimolar, Kco = 3.663 millimolar
  i_NaCa = Cm * kNaCa * (x2 * k21 - x1 * k12) / (x1 + x2 + x3 + x4)
  x1 = k41 * k34 * (k23 + k21) + k21 * k32 * (k43 + k41)
  x2 = k32 * k43 * (k14 + k12) + k41 * k12 * (k34 + k32)
  x3 = k14 * k43 * (k23 + k21) + k12 * k23 * (k43 + k41)
  x4 = k23 * k34 * (k14 + k12) + k14 * k21 * (k34 + k32)
  k43 = Nai / (K3ni + Nai)
  RTOnF = R * T / F
  k12 = Ca_sub / Kci * exp((-Qci) * Vm / RTOnF) / di
  k14 = Nai / K1ni * Nai / K2ni * (1 + Nai / K3ni) * exp(Qn * Vm / (2 * RTOnF)) / di
  k41 = exp((-Qn) * Vm / (2 * RTOnF))
  di = 1 + Ca_sub / Kci * (1 + exp((-Qci) * Vm / RTOnF) + Nai / Kcni) + Nai / K1ni * (1 + Nai / K2ni * (1 + Nai / K3ni))
  k34 = Nao / (K3no + Nao)
  k21 = Cao / Kco * exp(Qco * Vm / RTOnF) / do
  k23 = Nao / K1no * Nao / K2no * (1 + Nao / K3no) * exp((-Qn) * Vm / (2 * RTOnF)) / do
  k32 = exp(Qn * Vm / (2 * RTOnF))
  do = 1 + Cao / Kco * (1 + exp(Qco * Vm / RTOnF)) + Nao / K1no * (1 + Nao / K2no * (1 + Nao / K3no))
Component j_SRCarel
  values: R = 0.749996, O = 3.4e-06, I = 1.1e-06, RI = 0.25, ks = 250000 per millisecond, MaxSR = 15, MinSR = 1, EC50_SR = 0.45 millimolar, HSR = 2.5, koCa = 10 per millimolar2 millisecond, kiCa = 0.5 per millimolar millisecond, kim = 0.005 per millisecond, kom = 0.06 per millisecond
  j_SRCarel = ks * O * (Ca_jsr - Ca_sub)
  kCaSR = MaxSR - (MaxSR - MinSR) / (1 + (EC50_SR / Ca_jsr)^HSR)
  koSRCa = koCa / kCaSR
  kiSRCa = kiCa * kCaSR
  d(R)/dtime = kim * RI - kiSRCa * Ca_sub * R - (koSRCa * Ca_sub^2 * R - kom * O)
  d(O)/dtime = koSRCa * Ca_sub^2 * R - kom * O - (kiSRCa * Ca_sub * O - kim * I)
  d(I)/dtime = kiSRCa * Ca_sub * O - kim * I - (kom * I - koSRCa * Ca_sub^2 * RI)
  d(RI)/dtime = kom * I - koSRCa * Ca_sub^2 * RI - (kim * RI - kiSRCa * Ca_sub * R)
Component intracellular_calcium_fluxes
  values: tau_dif_Ca = 0.04 millisecond, tau_tr = 40 millisecond, P_up = 0.012 millimolar per millisecond, K_up = 0.0006 millimolar
  j_Ca_dif = (Ca_sub - Cai) / tau_dif_Ca
  j_up = P_up / (1 + K_up / Cai)
  j_tr = (Ca_nsr - Ca_jsr) / tau_tr
Component calcium_buffering
  values: TC_tot = 0.031 millimolar, TMC_tot = 0.062 millimolar, CM_tot = 0.045 millimolar, CQ_tot = 10 millimolar, fTMM = 0.69, fCMi = 0.042, fCMs = 0.089, fTC = 0.02, fTMC = 0.22, fCQ = 0.032, kf_TC = 88.8 per millimolar millisecond, kf_TMM = 2.277 per millimolar millisecond, kf_TMC = 227.7 per millimolar millisecond, kf_CM = 227.7 per millimolar millisecond, kf_CQ = 0.534 per millimolar millisecond, kb_TC = 0.446 per millisecond, kb_TMC = 0.00751 per millisecond, kb_TMM = 0.751 per millisecond, kb_CM = 0.542 per millisecond, kb_CQ = 0.445 per millisecond
  d(fTC)/dtime = delta_fTC
  delta_fTC = kf_TC * Cai * (1 - fTC) - kb_TC * fTC
  d(fTMC)/dtime = delta_fTMC
  delta_fTMC = kf_TMC * Cai * (1 - (fTMC + fTMM)) - kb_TMC * fTMC
  d(fTMM)/dtime = delta_fTMM
  delta_fTMM = kf_TMM * Mgi * (1 - (fTMC + fTMM)) - kb_TMM * fTMM
  d(fCMi)/dtime = delta_fCMi
  delta_fCMi = kf_CM * Cai * (1 - fCMi) - kb_CM * fCMi
  d(fCMs)/dtime = delta_fCMs
  delta_fCMs = kf_CM * Ca_sub * (1 - fCMs) - kb_CM * fCMs
  d(fCQ)/dtime = delta_fCQ
  delta_fCQ = kf_CQ * Ca_jsr * (1 - fCQ) - kb_CQ * fCQ
Component calcium_dynamics
  values: Cai = 0.0001 millimolar, Ca_nsr = 1.35 millimolar, Ca_jsr = 0.029 millimolar, Ca_sub = 0.000223 millimolar
  d(Cai)/dtime = (j_Ca_dif * V_sub - j_up * V_nsr) / V_i - (CM_tot * delta_fCMi + TC_tot * delta_fTC + TMC_tot * delta_fTMC)
  d(Ca_sub)/dtime = j_SRCarel * V_jsr / V_sub - ((i_CaL + i_CaT + i_b_Ca - 2 * i_NaCa) / (2 * F * V_sub) + j_Ca_dif + CM_tot * delta_fCMs)
  d(Ca_nsr)/dtime = j_up - j_tr * V_jsr / V_nsr
  d(Ca_jsr)/dtime = j_tr - (j_SRCarel + CQ_tot * delta_fCQ)
Component model_parameters
  values: Cao = 2 millimolar, Nai = 10 millimolar, Nao = 140 millimolar, Ki = 140 millimolar, Ko = 5.4 millimolar, Mgi = 2.5 millimolar, R = 8314.4 joule per kilomole kelvin, T = 310.15 kelvin, F = 96485 coulomb per mole, Cm = 32 picoF, V_jsr_part = 0.0012, V_i_part = 0.46, V_nsr_part = 0.0116, R_cell = 4 micrometre, L_cell = 70 micrometre, L_sub = 0.02 micrometre
  V_cell = 0.001 * pi * R_cell^2 * L_cell
  V_sub = 0.001 * 2 * pi * L_sub * (R_cell - L_sub / 2) * L_cell
  V_jsr = V_jsr_part * V_cell
  V_i = V_i_part * V_cell - V_sub
  V_nsr = V_nsr_part * V_cell